cell division protein FtsQ (ftsQ, PA4409)

Organism: Pseudomonas aeruginosa PAO1
Location: Cytoplasmic Membrane
General function: FtsZ-dependent cytokinesis, barrier septum assembly